One subsystem of OptFlux repository model iMG746, a genome-scale metabolic model of an organism that the file does not name: 75 reactions.

1. Mb Biomass function
   0.002664 2-O-3-hydroxy-phytanyl-3-O-phytanyl-sn-glycero-l-phosphoethanolamine + 0.009966 2-O-3-hydroxy-phytanyl-3-O-phytanyl-sn-glycerol-1-phospho-3-sn-glycerol + 0.013321 2-O-3-hydroxyl-phytanyl-3-O-phytanyl-sn-glycero-1-phospho-myo-inositol + 0.011347 2-O-3-hydroxy-phytanyl-3-O-phytanyl-sn-glycero-l-phosphoserine + 0.0001 Acetyl-CoA + 0.004713 Adenosylcobalamin-HBI + 0.554639 L-Alanine + 0.000987 AMP + 0.319404 L-Arginine + 0.260299 L-Asparagine + 0.260299 L-Aspartate + 65.1821 ATP + 6e-06 Coenzyme-A + 0.000501 coenzyme-b + 0.020656 coenzyme-m + 0.13607 CTP + 0.09887 L-Cysteine + 0.032661 dATP + 0.021215 dCTP + 0.021215 dGTP + 0.000691 2-3-O-phytanyl-sn-glycero-1-phosphoethanolamine + 0.000691 2-3-di-O-phytanyl-sn-glycerol-1-phospho-3-sn-glycerol + 0.002664 2-3-O-phytanyl-sn-glycero-1-phospho-myo-inositol + 0.001283 2-3-O-phytanyl-sn-glycero-1-phosphoserine + 0.032661 dTTP + 5e-06 coenzyme-F390-adenosine + 5e-06 coenzyme-F390-guanosine + 4e-05 coenzyme-ferredoxin-420-2-oxidized + 3e-05 coenzyme-ferredoxin-420-3 + 0.000401 coenzyme-ferredoxin-420-4 + 0.000301 coenzyme-ferredoxin-420-5 + 1e-05 coenzyme-ferredoxin-420-6 + 1e-06 coenzyme-ferredoxin-420-7 + 0.002005 coenzyme-F430 + 0.015985 glucosaminyl-archaetidyl-myo-inositol + 0.284177 L-Glutamine + 0.284177 L-Glutamate + 0.661502 Glycine + 0.012681 Glycogen + 0.219251 GTP + 59.2249 H2O + 0.023664 tetrahydrosarcinapterin + 0.102324 L-Histidine + 0.004638 sym-Homospermidine + 0.313681 L-Isoleucine + 0.486456 L-Leucine + 0.370516 L-Lysine + 0.165967 L-Methionine + 0.02 methanofuran-b + 0.002206 Nicotinamide-adenine-dinucleotide + 0.0001 Nicotinamide-adenine-dinucleotide--reduced + 0.0001 Nicotinamide-adenine-dinucleotide-phosphate + 0.000401 Nicotinamide-adenine-dinucleotide-phosphate--reduced + 0.20001 L-Phenylalanine + 0.238689 L-Proline + 0.025852 Putrescine + 0.232966 L-Serine + 3e-06 Succinyl-CoA + 0.0001 5-6-7-8-Tetrahydrofolate + 0.273915 L-Threonine + 0.061374 L-Tryptophan + 0.148897 L-Tyrosine + 0.146924 UTP + 0.456953 L-Valine + 0.000576 galactan + 0.024837 Poly-aceyl-D-galactosamine + 0.015919 Poly-glucuronic acid => 64.998 ADP + 64.9982 H + 65 Phosphate + 0.788198 Diphosphate  (cytoplasm)

Boundary reactions, extracellular, both ways: 4-Aminobenzoate; Acetate; CO2; Co2; L-Cysteine; H2O; H; nitrogen; Sodium; Nicotinate; Ammonium; nickel; Phosphate; Sulfite; Bicarbonate.

Boundary reactions, extracellular, leaves the system: 4-Hydroxyphenylacetate; R-Acetoin; L-Alanine; S-2-Acetolactate; Biotin; Calcium; Cobinamide; Cob-I-alamin; Cob-I-alamin-HBI; Cadmium; methane; Methanethiol; Citrate; Chloride; Carbon-monoxide; Cu2; dimethylamine; Ethanolamine; Fe2; Fe3; Folate; Glycolaldehyde; D-Gluconate; L-Glutamate; Glycine; D-Glyceraldehyde; Glycine-betaine; Glycerol; H2; L-Isoleucine; Indole-3-acetate; potassium; L-Leucine; L-Lysine; Methanol; magnesium; monomethylamine; Mn2; Molybdate-MoO4; Phenylacetic-acid; R-Pantothenate; L-Proline; Pyruvate; Riboflavin; Sulfate; Thiamin; trimethylamine; Thiosulfate; unknown-degradation-product-of-cbl1-for-adocbl-HBI-synthesis; unknown-riboflavin-degradation-product; Urea; L-Valine; Zinc; 1,2-Dichloroethane; Chloroethane; Ethylene; Ethane; Dimethyl-sulfide.

Boundary reactions, extracellular, enters the system: Hydrogen-sulfide.

Subsystem: Exchange